lienhwalide D biosynthetic gene cluster (FunBGCs FBGC00782)

Organism: Hypoxylon lienhwacheense MFLUCC 14-1231

Genes, in cluster order
- lwmA (XNP01967.1; 2609 aa, -): polyketide synthase LwmA
- lwmR1 (XNP01968.1; 221 aa, -): hydrolase LwmR1
- lwmR2 (XNP01969.1; 227 aa, -): ketosteroid isomerase-like protein LwmR2
- lwmR3 (XNP01970.1; 493 aa, -): 2-methylcitrate dehydratase LwmR3
- lwmR4 (XNP01971.1; 441 aa, -): citrate synthase-like protein LwmR4
- lwmR5 (XNP01972.1; 404 aa, -): hypothetical protein LwmR5
- lwmR6 (XNP01973.1; 585 aa, +): CoA ligase LwmR6

References: PMID 40052702